EC 2.7.1.148: 4-(cytidine 5'-diphospho)-2-C-methyl-D-erythritol kinase (part 2 of 2)

Other names: 4-diphosphocytidyl-2-C-methyl-D-erythritol kinase; CDP-ME kinase; CMK
Class: Transferases (EC 2.-.-.-) > Transferring phosphorus-containing groups (EC 2.7.-.-) > Phosphotransferases with an alcohol group as acceptor (EC 2.7.1.-)
Reaction catalysed:
- 4-CDP-2-C-methyl-D-erythritol + ATP = 4-CDP-2-C-methyl-D-erythritol 2-phosphate + ADP + H(+)
Rhea reactions: 4-CDP-2-C-methyl-D-erythritol + ATP = 4-CDP-2-C-methyl-D-erythritol 2-phosphate + ADP + H(+) (RHEA:18437)
Comments:
- Forms part of an alternative nonmevalonate pathway for terpenoid biosynthesis.
Cofactors recorded on its proteins: Mg(2+) (1)
Pathways recorded on its proteins:
- Isoprenoid biosynthesis; isopentenyl diphosphate biosynthesis via DXP pathway; isopentenyl diphosphate from 1-deoxy-D-xylulose 5-phosphate (562)

- Listeria innocua serovar 6a (strain ATCC BAA-680 / CLIP 11262): ispE (Q92F77)
- Listeria monocytogenes serotype 4a (strain HCC23): ispE (B8DGN5)
- Listeria monocytogenes serotype 4b (strain CLIP80459): ispE (C1KYC3)
- Listeria monocytogenes serotype 4b (strain F2365): ispE (Q724M3)
- Listeria monocytogenes serovar 1/2a (strain ATCC BAA-679 / EGD-e): ispE (Q8YAE1)
- Listeria welshimeri serovar 6b (strain ATCC 35897 / DSM 20650 / CCUG 15529 / CIP 8149 / NCTC 11857 / SLCC 5334 / V8): ispE (A0AEZ5)
- Macrococcoides caseolyticum (strain JCSC5402) (Macrococcus caseolyticus): ispE (B9E8V7)
- Magnetococcus marinus (strain ATCC BAA-1437 / JCM 17883 / MC-1): ispE (A0L5U5)
- Mannheimia succiniciproducens (strain KCTC 0769BP / MBEL55E): ispE (Q65SB8)
- Marinobacter nauticus (strain ATCC 700491 / DSM 11845 / VT8) (Marinobacter aquaeolei): ispE (A1U371)
- Marinomonas sp. (strain MWYL1): ispE (A6W1C6)
- Mentha piperita (Peppermint) (Mentha aquatica x Mentha spicata): ISPE (P56848)
- Mesorhizobium japonicum (strain LMG 29417 / CECT 9101 / MAFF 303099) (Mesorhizobium loti (strain MAFF 303099)): ispE (Q986C6)
- Methylacidiphilum infernorum (isolate V4) (Methylokorus infernorum (strain V4)): ispE (B3DVI7)
- Methylibium petroleiphilum (strain ATCC BAA-1232 / LMG 22953 / PM1): ispE (A2SKU4)
- Methylobacillus flagellatus (strain ATCC 51484 / DSM 6875 / VKM B-1610 / KT): ispE (Q1H3J0)
- Methylobacterium radiotolerans (strain ATCC 27329 / DSM 1819 / JCM 2831 / NBRC 15690 / NCIMB 10815 / 0-1): ispE (B1LYB4)
- Methylococcus capsulatus (strain ATCC 33009 / NCIMB 11132 / Bath): ispE (Q60A17)
- Methylorubrum extorquens (strain CM4 / NCIMB 13688) (Methylobacterium extorquens): ispE (B7KUL9)
- Methylorubrum extorquens (strain PA1) (Methylobacterium extorquens): ispE (A9VX42)
- Methylorubrum populi (strain ATCC BAA-705 / NCIMB 13946 / BJ001) (Methylobacterium populi): ispE (B1ZIP6)
- Microcystis aeruginosa (strain NIES-843 / IAM M-2473): ispE (B0JNB0)
- Moorella thermoacetica (strain ATCC 39073 / JCM 9320): ispE (Q2RMC8)
- Mycobacterium avium (strain 104): ispE (A0QBW1)
- Mycobacterium bovis (strain ATCC BAA-935 / AF2122/97): ispE (P65179)
- Mycobacterium bovis (strain BCG / Pasteur 1173P2): ispE (A1KHE9)
- Mycobacterium bovis (strain BCG / Tokyo 172 / ATCC 35737 / TMC 1019): ispE (C1AM02)
- Mycobacterium leprae (strain Br4923): ispE (B8ZU60)
- Mycobacterium leprae (strain TN): ispE (Q9CD51)
- Mycobacterium marinum (strain ATCC BAA-535 / M): ispE (B2HDJ9)
- Mycobacterium tuberculosis (strain ATCC 25177 / H37Ra): ispE (A5U154)
- Mycobacterium tuberculosis (strain ATCC 25618 / H37Rv): ispE (P9WKG7)
- Mycobacterium tuberculosis (strain CDC 1551 / Oshkosh): ispE (P9WKG6)
- Mycobacterium ulcerans (strain Agy99): ispE (A0PW69)
- Mycolicibacterium gilvum (strain PYR-GCK) (Mycobacterium gilvum (strain PYR-GCK)): ispE (A4T6N7)
- Mycolicibacterium paratuberculosis (strain ATCC BAA-968 / K-10) (Mycobacterium paratuberculosis): ispE (Q741W1)
- Mycolicibacterium smegmatis (strain ATCC 700084 / mc(2)155) (Mycobacterium smegmatis): ispE (A0R3D7)
- Mycolicibacterium vanbaalenii (strain DSM 7251 / JCM 13017 / BCRC 16820 / KCTC 9966 / NRRL B-24157 / PYR-1) (Mycobacterium vanbaalenii): ispE (A1TEH2)
- Neisseria gonorrhoeae (strain ATCC 700825 / FA 1090): ispE (Q5F9F6)
- Neisseria gonorrhoeae (strain NCCP11945): ispE (B4RKF0)
- Neisseria meningitidis serogroup A / serotype 4A (strain DSM 15465 / Z2491): ispE (Q9JUX8)
- Neisseria meningitidis serogroup B (strain ATCC BAA-335 / MC58): ispE (Q9JZW4)
- Neisseria meningitidis serogroup C (strain 053442): ispE (A9M421)
- Neisseria meningitidis serogroup C / serotype 2a (strain ATCC 700532 / DSM 15464 / FAM18): ispE (A1KTB5)
- Nitratidesulfovibrio vulgaris (strain ATCC 29579 / DSM 644 / CCUG 34227 / NCIMB 8303 / VKM B-1760 / Hildenborough) (Desulfovibrio vulgaris): ispE (Q72BQ8)
- Nitratidesulfovibrio vulgaris (strain DP4) (Desulfovibrio vulgaris): ispE (A1VDQ8)
- Nitrobacter hamburgensis (strain DSM 10229 / NCIMB 13809 / X14): ispE (Q1QIJ6)
- Nitrobacter winogradskyi (strain ATCC 25391 / DSM 10237 / CIP 104748 / NCIMB 11846 / Nb-255): ispE (Q3SPE5)
- Nitrosococcus oceani (strain ATCC 19707 / BCRC 17464 / JCM 30415 / NCIMB 11848 / C-107): ispE (Q3JDR0)
- Nitrosomonas europaea (strain ATCC 19718 / CIP 103999 / KCTC 2705 / NBRC 14298): ispE (Q82TQ3)
- Nitrosomonas eutropha (strain DSM 101675 / C91 / Nm57): ispE (Q0AGY8)
- Nitrosospira multiformis (strain ATCC 25196 / NCIMB 11849 / C 71): ispE (Q2YBH5)
- Nocardia farcinica (strain IFM 10152): ispE (Q5YPY8)
- Nocardioides sp. (strain ATCC BAA-499 / JS614): ispE (A1SNG8)
- Nostoc punctiforme (strain ATCC 29133 / PCC 73102): ispE (B2J0A5)
- Nostoc sp. (strain PCC 7120 / SAG 25.82 / UTEX 2576): ispE (Q8YS61)
- Novosphingobium aromaticivorans (strain ATCC 700278 / DSM 12444 / CCUG 56034 / CIP 105152 / NBRC 16084 / F199): ispE (Q2G7F1)
- Oceanobacillus iheyensis (strain DSM 14371 / CIP 107618 / JCM 11309 / KCTC 3954 / HTE831): ispE (Q8EU37)
- Oleidesulfovibrio alaskensis (strain ATCC BAA-1058 / DSM 17464 / G20) (Desulfovibrio alaskensis): ispE (Q30ZH4)
- Oryza sativa subsp. japonica (Rice): ISPE (Q8S2G0)
- Paenarthrobacter aurescens (strain TC1): ispE (A1R4F8)
- Parabacteroides distasonis (strain ATCC 8503 / DSM 20701 / CIP 104284 / JCM 5825 / NCTC 11152): ispE (A6L9X1)
- Paraburkholderia phymatum (strain DSM 17167 / CIP 108236 / LMG 21445 / STM815) (Burkholderia phymatum): ispE (B2JCP0)
- Paraburkholderia phytofirmans (strain DSM 17436 / LMG 22146 / PsJN) (Burkholderia phytofirmans): ispE (B2SXG6)
- Paraburkholderia xenovorans (strain LB400): ispE (Q145X1)
- Paracidovorax citrulli (strain AAC00-1) (Acidovorax citrulli): ispE (A1TT72)
- Paracoccus denitrificans (strain Pd 1222): ispE (A1AZ43)
- Paramagnetospirillum magneticum (strain ATCC 700264 / AMB-1) (Magnetospirillum magneticum): ispE (Q2VYT6)
- Parasynechococcus marenigrum (strain WH8102): ispE (Q7U7D2)
- Parvibaculum lavamentivorans (strain DS-1 / DSM 13023 / NCIMB 13966): ispE (A7HR11)
- Pasteurella multocida (strain Pm70): ispE (P57833)
- Pectobacterium atrosepticum (strain SCRI 1043 / ATCC BAA-672) (Erwinia carotovora subsp. atroseptica): ispE (Q6D554)
- Pectobacterium carotovorum subsp. carotovorum (strain PC1): ispE (C6DHY4)
- Pediococcus pentosaceus (strain ATCC 25745 / CCUG 21536 / LMG 10740 / 183-1w): ispE (Q03HF4)
- Pelagibacter ubique (strain HTCC1062): ispE (Q4FPG0)
- Pelobacter propionicus (strain DSM 2379 / NBRC 103807 / OttBd1): ispE (A1ALZ9)
- Pelodictyon phaeoclathratiforme (strain DSM 5477 / BU-1): ispE (B4SG33)
- Pelotomaculum thermopropionicum (strain DSM 13744 / JCM 10971 / SI): ispE (A5D654)
- Persephonella marina (strain DSM 14350 / EX-H1): ispE (C0QQW3)
- Petrotoga mobilis (strain DSM 10674 / SJ95): ispE (A9BFC2)
- Phocaeicola vulgatus (strain ATCC 8482 / DSM 1447 / JCM 5826 / CCUG 4940 / NBRC 14291 / NCTC 11154) (Bacteroides vulgatus): ispE (A6L5X6)
- Photobacterium profundum (strain SS9): ispE (Q6LNB1)
- Photorhabdus laumondii subsp. laumondii (strain DSM 15139 / CIP 105565 / TT01) (Photorhabdus luminescens subsp. laumondii): ispE (Q7N589)
- Picosynechococcus sp. (strain ATCC 27264 / PCC 7002 / PR-6) (Agmenellum quadruplicatum): ispE (B1XK39)
- Polaromonas naphthalenivorans (strain CJ2): ispE (A1VKN9)
- Polaromonas sp. (strain JS666 / ATCC BAA-500): ispE (Q12DZ8)
- Polynucleobacter asymbioticus (strain DSM 18221 / CIP 109841 / QLW-P1DMWA-1) (Polynucleobacter necessarius subsp. asymbioticus): ispE (A4T067)
- Polynucleobacter necessarius subsp. necessarius (strain STIR1): ispE (B1XS63)
- Porphyromonas gingivalis (strain ATCC 33277 / DSM 20709 / CIP 103683 / JCM 12257 / NCTC 11834 / 2561): ispE (B2RJI6)
- Porphyromonas gingivalis (strain ATCC BAA-308 / W83): ispE (Q7MVU8)
- Prochlorococcus marinus (strain AS9601): ispE (A2BR01)
- Prochlorococcus marinus (strain MIT 9215): ispE (A8G4P2)
- Prochlorococcus marinus (strain MIT 9301): ispE (A3PCS4)
- Prochlorococcus marinus (strain MIT 9303): ispE (A2CA52)
- Prochlorococcus marinus (strain MIT 9312): ispE (Q31B18)
- Prochlorococcus marinus (strain MIT 9313): ispE (Q7V7W1)
- Prochlorococcus marinus (strain MIT 9515): ispE (A2BWR1)
- Prochlorococcus marinus (strain NATL1A): ispE (A2C1Z6)
- Prochlorococcus marinus (strain NATL2A): ispE (Q46L57)
- Prochlorococcus marinus (strain SARG / CCMP1375 / SS120): ispE (Q7VCH6)
- Prochlorococcus marinus subsp. pastoris (strain CCMP1986 / NIES-2087 / MED4): ispE (Q7V1E2)
- Prosthecochloris aestuarii (strain DSM 271 / SK 413): ispE (B4S9D9)
- Proteus mirabilis (strain HI4320): ispE (B4EVR4)
- Protochlamydia amoebophila (strain UWE25): ispE (Q6MAT6)
- Pseudarthrobacter chlorophenolicus (strain ATCC 700700 / DSM 12829 / CIP 107037 / JCM 12360 / KCTC 9906 / NCIMB 13794 / A6) (Arthrobacter chlorophenolicus): ispE (B8HF09)
- Pseudoalteromonas atlantica (strain T6c / ATCC BAA-1087): ispE (Q15SQ6)
- Pseudoalteromonas translucida (strain TAC 125): ispE (Q3IK98)
- Pseudomonas aeruginosa (strain ATCC 15692 / DSM 22644 / CIP 104116 / JCM 14847 / LMG 12228 / 1C / PRS 101 / PAO1): ispE (P42805)
- Pseudomonas aeruginosa (strain LESB58): ispE (B7V0L5)
- Pseudomonas aeruginosa (strain UCBPP-PA14): ispE (Q02G05)
- Pseudomonas entomophila (strain DSM 28517 / CCUG 61470 / CECT 7985 / L48): ispE (Q1IEY5)
- Pseudomonas fluorescens (strain ATCC BAA-477 / NRRL B-23932 / Pf-5): ispE (Q4K691)
- Pseudomonas fluorescens (strain Pf0-1): ispE (Q3K6W5)
- Pseudomonas fluorescens (strain SBW25): ispE (C3KDC2)
- Pseudomonas paraeruginosa (strain DSM 24068 / PA7) (Pseudomonas aeruginosa (strain PA7)): ispE (A6VC65)
- Pseudomonas putida (strain ATCC 47054 / DSM 6125 / CFBP 8728 / NCIMB 11950 / KT2440): ispE (Q88PX5)
- Pseudomonas putida (strain ATCC 700007 / DSM 6899 / JCM 31910 / BCRC 17059 / LMG 24140 / F1): ispE (A5VYG1)
- Pseudomonas putida (strain GB-1): ispE (B0KND7)
- Pseudomonas putida (strain W619): ispE (B1JEQ0)
- Pseudomonas savastanoi pv. phaseolicola (strain 1448A / Race 6) (Pseudomonas syringae pv. phaseolicola (strain 1448A / Race 6)): ispE (Q48MV8)
- Pseudomonas syringae pv. syringae (strain B728a): ispE (Q4ZXX1)
- Pseudomonas syringae pv. tomato (strain ATCC BAA-871 / DC3000): ispE (Q888C5)
- Pseudothermotoga lettingae (strain ATCC BAA-301 / DSM 14385 / NBRC 107922 / TMO) (Thermotoga lettingae): ispE (A8F7B1)
- Psychrobacter arcticus (strain DSM 17307 / VKM B-2377 / 273-4): ispE (Q4FVB2)
- Psychrobacter cryohalolentis (strain ATCC BAA-1226 / DSM 17306 / VKM B-2378 / K5): ispE (Q1QED3)
- Psychrobacter sp. (strain PRwf-1): ispE (A5WHA3)
- Psychromonas ingrahamii (strain DSM 17664 / CCUG 51855 / 37): ispE (A1STD9)
- Ralstonia nicotianae (strain ATCC BAA-1114 / GMI1000) (Ralstonia solanacearum): ispE (Q8Y2E0)
- Ralstonia pickettii (strain 12J): ispE (B2UER7)
- Rhizobium etli (strain ATCC 51251 / DSM 11541 / JCM 21823 / NBRC 15573 / CFN 42): ispE (Q2KBV2)
- Rhizobium etli (strain CIAT 652): ispE (B3PRG5)
- Rhizobium johnstonii (strain DSM 114642 / LMG 32736 / 3841) (Rhizobium leguminosarum bv. viciae): ispE (Q1MKS2)
- Rhizobium leguminosarum bv. trifolii (strain WSM2304): ispE (B5ZS25)
- Rhizobium meliloti (strain 1021) (Ensifer meliloti) (Sinorhizobium meliloti): ispE (Q92RM1)
- Rhizorhabdus wittichii (strain DSM 6014 / CCUG 31198 / JCM 15750 / NBRC 105917 / EY 4224 / RW1) (Sphingomonas wittichii): ispE (A5VDT3)
- Rhodococcus jostii (strain RHA1): ispE (Q0S4S3)
- Rhodopirellula baltica (strain DSM 10527 / NCIMB 13988 / SH1): ispE (Q7UEV3)
- Rhodopseudomonas palustris (strain ATCC BAA-98 / CGA009): ispE (Q6NAZ1)
- Rhodopseudomonas palustris (strain BisA53): ispE (Q07I91)
- Rhodopseudomonas palustris (strain BisB18): ispE (Q20YA7)
- Rhodopseudomonas palustris (strain BisB5): ispE (Q13BT8)
- Rhodopseudomonas palustris (strain HaA2): ispE (Q2J164)
- Rhodospirillum rubrum (strain ATCC 11170 / ATH 1.1.1 / DSM 467 / LMG 4362 / NCIMB 8255 / S1): ispE (Q2RXS7)
- Roseobacter denitrificans (strain ATCC 33942 / OCh 114) (Erythrobacter sp. (strain OCh 114)) (Roseobacter denitrificans): ispE (Q163E9)
- Rubrobacter xylanophilus (strain DSM 9941 / JCM 11954 / NBRC 16129 / PRD-1): ispE (Q1AXL8)
- Ruegeria pomeroyi (strain ATCC 700808 / DSM 15171 / DSS-3) (Silicibacter pomeroyi): ispE (Q5LX98)
- Ruthia magnifica subsp. Calyptogena magnifica: ispE (A1AVE9)
- Saccharophagus degradans (strain 2-40 / ATCC 43961 / DSM 17024): ispE (Q21FL9)
- Saccharopolyspora erythraea (strain ATCC 11635 / DSM 40517 / JCM 4748 / NBRC 13426 / NCIMB 8594 / NRRL 2338): ispE (A4F7X3)
- Salinibacter ruber (strain DSM 13855 / M31): ispE (Q2S4Q4)
- Salinispora arenicola (strain CNS-205): ispE (A8M223)
- Salinispora tropica (strain ATCC BAA-916 / DSM 44818 / JCM 13857 / NBRC 105044 / CNB-440): ispE (A4X310)
- Salmonella agona (strain SL483): ispE (B5F4H2)
- Salmonella arizonae (strain ATCC BAA-731 / CDC346-86 / RSK2980): ispE (A9MP98)
- Salmonella choleraesuis (strain SC-B67): ispE (Q57NN2)
- Salmonella enteritidis PT4 (strain P125109): ispE (B5R3J6)
- Salmonella gallinarum (strain 287/91 / NCTC 13346): ispE (B5R921)
- Salmonella heidelberg (strain SL476): ispE (B4TKA8)
- Salmonella paratyphi A (strain AKU_12601): ispE (B5BI72)
- Salmonella paratyphi A (strain ATCC 9150 / SARB42): ispE (Q5PCR2)
- Salmonella paratyphi B (strain ATCC BAA-1250 / SPB7): ispE (A9MW00)
- Salmonella paratyphi C (strain RKS4594): ispE (C0Q357)
- Salmonella schwarzengrund (strain CVM19633): ispE (B4TXU6)
- Salmonella typhi: ispE (Q8Z699)
- Salmonella typhimurium (strain LT2 / SGSC1412 / ATCC 700720): ispE (P30753)
- Serratia proteamaculans (strain 568): ispE (A8GDA0)
- Shewanella amazonensis (strain ATCC BAA-1098 / SB2B): ispE (A1S8R5)
- Shewanella baltica (strain OS155 / ATCC BAA-1091): ispE (A3D0F8)
- Shewanella baltica (strain OS185): ispE (A6WSF3)
- Shewanella baltica (strain OS195): ispE (A9L2D7)
- Shewanella baltica (strain OS223): ispE (B8E818)
- Shewanella denitrificans (strain OS217 / ATCC BAA-1090 / DSM 15013): ispE (Q12QS1)
- Shewanella frigidimarina (strain NCIMB 400): ispE (Q087I7)
- Shewanella halifaxensis (strain HAW-EB4): ispE (B0TR30)
- Shewanella loihica (strain ATCC BAA-1088 / PV-4): ispE (A3QH33)
- Shewanella oneidensis (strain ATCC 700550 / JCM 31522 / CIP 106686 / LMG 19005 / NCIMB 14063 / MR-1): ispE (Q8EAR0)
- Shewanella pealeana (strain ATCC 700345 / ANG-SQ1): ispE (A8H7A8)
- Shewanella piezotolerans (strain WP3 / JCM 13877): ispE (B8CQV5)
- Shewanella putrefaciens (strain CN-32 / ATCC BAA-453): ispE (A4Y3J5)
- Shewanella sediminis (strain HAW-EB3): ispE (A8FYZ3)
- Shewanella sp. (strain ANA-3): ispE (A0KT85)
- Shewanella sp. (strain MR-4): ispE (Q0HFC5)
- Shewanella sp. (strain MR-7): ispE (Q0HYL1)
- Shewanella sp. (strain W3-18-1): ispE (A1RNE4)
- Shewanella woodyi (strain ATCC 51908 / MS32): ispE (B1KDU6)
- Shigella boydii serotype 18 (strain CDC 3083-94 / BS512): ispE (B2TZV6)
- Shigella boydii serotype 4 (strain Sb227): ispE (Q31ZQ1)
- Shigella dysenteriae serotype 1 (strain Sd197): ispE (Q32GZ9)
- Shigella flexneri: ispE (Q83LD8)
- Shigella flexneri serotype 5b (strain 8401): ispE (Q0T5I7)
- Shigella sonnei (strain Ss046): ispE (Q3Z0S6)
- Shouchella clausii (strain KSM-K16) (Alkalihalobacillus clausii): ispE (Q5WLV8)
- Sinorhizobium medicae (strain WSM419) (Ensifer medicae): ispE (A6U6N3)
- Sodalis glossinidius (strain morsitans): ispE (Q2NRS1)
- Solanum lycopersicum (Tomato) (Lycopersicon esculentum): ISPE (P93841)
- Solibacter usitatus (strain Ellin6076): ispE (Q01QR0)
- Solidesulfovibrio magneticus (strain ATCC 700980 / DSM 13731 / RS-1) (Desulfovibrio magneticus): ispE (C4XHQ9)
- Sphingopyxis alaskensis (strain DSM 13593 / LMG 18877 / RB2256) (Sphingomonas alaskensis): ispE (Q1GTW9)
- Staphylococcus aureus (strain COL): ispE (Q5HII1)
- Staphylococcus aureus (strain JH1): SaurJH1_0529 (A6TYW9)
- Staphylococcus aureus (strain JH9): SaurJH9_0516 (A5IQ47)
- Staphylococcus aureus (strain MRSA252): SAR0496 (Q6GJH6)
- Staphylococcus aureus (strain MSSA476): SAS0452 (Q6GBZ3)
- Staphylococcus aureus (strain MW2): MW0450 (P65182)
- Staphylococcus aureus (strain Mu3 / ATCC 700698): SAHV_0492 (A7WYP4)
- Staphylococcus aureus (strain Mu50 / ATCC 700699): SAV0495 (P65180)
- Staphylococcus aureus (strain N315): SA0453 (P65181)
- Staphylococcus aureus (strain NCTC 8325 / PS 47): SAOUHSC_00466 (Q2G0S8)
- Staphylococcus aureus (strain Newman): NWMN_0458 (A6QEE8)
- Staphylococcus aureus (strain USA300): ispE (Q2FJE7)
- Staphylococcus aureus (strain bovine RF122 / ET3-1): SAB0444 (Q2YVV0)
- Staphylococcus epidermidis (strain ATCC 12228 / FDA PCI 1200): SE_2288 (Q8CQU6)
- Staphylococcus epidermidis (strain ATCC 35984 / DSM 28319 / BCRC 17069 / CCUG 31568 / BM 3577 / RP62A): ispE (Q5HRR0)
- Staphylococcus haemolyticus (strain JCSC1435): SH2516 (Q4L3F2)
- Staphylococcus saprophyticus subsp. saprophyticus (strain ATCC 15305 / DSM 20229 / NCIMB 8711 / NCTC 7292 / S-41): SSP2261 (Q49V04)
- Streptococcus agalactiae serotype III (strain NEM316): gbs0149 (Q8E7K5)
- Streptococcus agalactiae serotype Ia (strain ATCC 27591 / A909 / CDC SS700): ispE (Q3K3L9)
- Streptococcus agalactiae serotype V (strain ATCC BAA-611 / 2603 V/R): ispE (Q8E245)
- Streptococcus equi subsp. equi (strain 4047): SEQ_0092 (C0MBI2)
- Streptococcus equi subsp. zooepidemicus (strain H70): SZO_00860 (C0MED6)
- Streptococcus equi subsp. zooepidemicus (strain MGCS10565): Sez_0102 (B4U041)
- Streptococcus mutans serotype c (strain ATCC 700610 / UA159): ipk (Q8DS40)
- Streptococcus uberis (strain ATCC BAA-854 / 0140J): ispE (B9DSY9)
- Streptomyces avermitilis (strain ATCC 31267 / DSM 46492 / JCM 5070 / NBRC 14893 / NCIMB 12804 / NRRL 8165 / MA-4680): ispE (Q820G3)
- Streptomyces coelicolor (strain ATCC BAA-471 / A3(2) / M145): ispE (Q9K3R6)
- Stutzerimonas stutzeri (strain A1501) (Pseudomonas stutzeri): ispE (A4VPC3)
- Sulfurihydrogenibium sp. (strain YO3AOP1): ispE (B2V7G0)
- Sulfurimonas denitrificans (strain ATCC 33889 / DSM 1251) (Thiomicrospira denitrificans (strain ATCC 33889 / DSM 1251)): ispE (Q30TG0)
- Sulfurovum sp. (strain NBC37-1): ispE (A6Q782)
- Symbiobacterium thermophilum (strain DSM 24528 / JCM 14929 / IAM 14863 / T): ispE (Q67JC2)
- Synechococcus elongatus (strain ATCC 33912 / PCC 7942 / FACHB-805) (Anacystis nidulans R2): ispE (Q31RH7)
- Synechococcus sp. (strain ATCC 27144 / PCC 6301 / SAUG 1402/1) (Anacystis nidulans): ispE (Q5N2S7)
- Synechococcus sp. (strain CC9311): ispE (Q0I9S4)
- Synechococcus sp. (strain CC9605): ispE (Q3AKD9)
- Synechococcus sp. (strain CC9902): ispE (Q3AXF4)
- Synechococcus sp. (strain JA-2-3B'a(2-13)) (Cyanobacteria bacterium Yellowstone B-Prime): ispE (Q2JLP6)
- Synechococcus sp. (strain JA-3-3Ab) (Cyanobacteria bacterium Yellowstone A-Prime): ispE (Q2JQU4)
- Synechococcus sp. (strain RCC307): ispE (A5GTK8)
- Synechococcus sp. (strain WH7803): ispE (A5GLH6)
- Synechocystis sp. (strain ATCC 27184 / PCC 6803 / Kazusa): ispE (P72663)
- Syntrophobacter fumaroxidans (strain DSM 10017 / MPOB): ispE (A0LPG9)
- Syntrophomonas wolfei subsp. wolfei (strain DSM 2245B / Goettingen): ispE (Q0B0T2)
- Syntrophotalea carbinolica (strain DSM 2380 / NBRC 103641 / GraBd1) (Pelobacter carbinolicus): ispE (Q3A311)
- Syntrophus aciditrophicus (strain SB): ispE (Q2LUJ9)
- Thermoanaerobacter pseudethanolicus (strain ATCC 33223 / 39E) (Clostridium thermohydrosulfuricum): ispE (B0KBH0)
- Thermoanaerobacter sp. (strain X514): ispE (B0K474)
- Thermobifida fusca (strain YX): ispE (Q47SX2)
- Thermodesulfovibrio yellowstonii (strain ATCC 51303 / DSM 11347 / YP87): ispE (B5YG57)
- Thermosipho africanus (strain TCF52B): ispE (B7IG15)
- Thermosipho melanesiensis (strain DSM 12029 / CIP 104789 / BI429): ispE (A6LJT9)
- Thermosynechococcus vestitus (strain NIES-2133 / IAM M-273 / BP-1): ispE (Q8DLJ1)
- Thermotoga maritima (strain ATCC 43589 / DSM 3109 / JCM 10099 / NBRC 100826 / MSB8): ispE (Q9X1A3)
- Thermotoga petrophila (strain ATCC BAA-488 / DSM 13995 / JCM 10881 / RKU-1): ispE (A5IMJ0)
- Thermotoga sp. (strain RQ2): ispE (B1LBU2)
- Thermus thermophilus (strain ATCC 27634 / DSM 579 / HB8): ispE (P83700)
- Thermus thermophilus (strain ATCC BAA-163 / DSM 7039 / HB27): ispE (Q72GN2)
- Thiobacillus denitrificans (strain ATCC 25259 / T1): ispE (Q3SLR6)
- Tolumonas auensis (strain DSM 9187 / NBRC 110442 / TA 4): ispE (C4LBL2)
- Treponema denticola (strain ATCC 35405 / DSM 14222 / CIP 103919 / JCM 8153 / KCTC 15104): ispE (Q73N18)
- Treponema pallidum (strain DSM 117211 / Nichols): ispE (O83386)
- Treponema pallidum subsp. pallidum (strain SS14): ispE (B2S2W8)
- Trichodesmium erythraeum (strain IMS101): ispE (Q10VR1)
- Trichormus variabilis (strain ATCC 29413 / PCC 7937) (Anabaena variabilis): ispE (Q3M3F2)
- Tropheryma whipplei (strain TW08/27) (Whipple's bacillus): ispE (Q83IA0)
- Tropheryma whipplei (strain Twist) (Whipple's bacillus): ispE (Q83FU3)
- Ureaplasma parvum serovar 3 (strain ATCC 27815 / 27 / NCTC 11736): ispE (B1AJP1)
- Ureaplasma parvum serovar 3 (strain ATCC 700970): ispE (Q9PPN9)
- Ureaplasma urealyticum serovar 10 (strain ATCC 33699 / Western): ispE (B5ZCB5)
- Variovorax paradoxus (strain S110): ispE (C5CYZ4)
- Verminephrobacter eiseniae (strain EF01-2): ispE (A1WGH3)
- Vesicomyosocius okutanii subsp. Calyptogena okutanii (strain HA): ispE (A5CXR1)
- Vibrio atlanticus (strain LGP32) (Vibrio splendidus (strain Mel32)): ispE (B7VKH0)
- Vibrio campbellii (strain ATCC BAA-1116): ispE (A7MY79)
- Vibrio cholerae serotype O1 (strain ATCC 39315 / El Tor Inaba N16961): ispE (Q9KQ23)
- Vibrio cholerae serotype O1 (strain ATCC 39541 / Classical Ogawa 395 / O395): ispE (A5F684)
- Vibrio cholerae serotype O1 (strain M66-2): ispE (C3LPI7)
- Vibrio parahaemolyticus serotype O3:K6 (strain RIMD 2210633): ispE (Q87RN7)
- Vibrio vulnificus (strain CMCP6): ispE (Q8DFF6)
- Vibrio vulnificus (strain YJ016): ispE (Q7MMZ0)
- Wigglesworthia glossinidia brevipalpis: ispE (Q8D2K6)
- Wolbachia pipientis wMel: ispE (Q73I23)
- Wolbachia sp. subsp. Brugia malayi (strain TRS): ispE (Q5GTB0)
- Wolbachia sp. subsp. Drosophila simulans (strain wRi): ispE (C0R2S8)
- Xanthobacter versatilis: ispE (A7IF36)
- Xanthomonas campestris pv. campestris (strain 8004): ispE (Q4URC0)
- Xanthomonas campestris pv. campestris (strain ATCC 33913 / DSM 3586 / NCPPB 528 / LMG 568 / P 25): ispE (Q8PC64)
- Xanthomonas campestris pv. campestris (strain B100): ispE (B0RUA1)
- Xanthomonas citri pv. citri (strain 306): ispE (Q8PNU1)
- Xanthomonas euvesicatoria pv. vesicatoria (strain 85-10) (Xanthomonas campestris pv. vesicatoria): ispE (Q3BX03)
- Xanthomonas oryzae pv. oryzae (strain KACC10331 / KXO85): ispE (Q5GWR3)
- Xanthomonas oryzae pv. oryzae (strain MAFF 311018): ispE (Q2NZW6)
- Xylella fastidiosa (strain 9a5c): ispE (Q9PA75)
- Xylella fastidiosa (strain Temecula1 / ATCC 700964): ispE (Q87A21)
- Yersinia pestis: ispE (Q8ZEY1)
- Yersinia pestis (strain Pestoides F): ispE (A4TJP0)
- Yersinia pestis bv. Antiqua (strain Angola): ispE (A9QZ11)
- Yersinia pestis bv. Antiqua (strain Antiqua): ispE (Q1C857)
- Yersinia pestis bv. Antiqua (strain Nepal516): ispE (Q1CJK4)
- Yersinia pseudotuberculosis serotype I (strain IP32953): ispE (Q66AX8)
- Yersinia pseudotuberculosis serotype IB (strain PB1/+): ispE (B2K2Y7)
- Yersinia pseudotuberculosis serotype O:1b (strain IP 31758): ispE (A7FIG4)
- Yersinia pseudotuberculosis serotype O:3 (strain YPIII): ispE (B1JM88)
- Zymomonas mobilis subsp. mobilis (strain ATCC 31821 / ZM4 / CP4): ispE (Q9X3W5)
